Relations of Homo sapiens ATP8A1 in Recon X, through Pathway Commons
The pairs below are inferred automatically from reactions and complexes. Any citations are for those, not for the pair itself.

ATP8A1 catalyses a step that follows the step catalysed by ATP10A [PMID 10198212, 10856717, 11353404]; CEPT1 [PMID 10198212, 10856717, 11353404]; CHPT1 [PMID 10198212, 10856717, 11353404]; PLD2 [PMID 10198212, 10856717, 11182251, 11353404]; PTDSS1 [PMID 10198212, 10856717, 11353404]; PTDSS2 [PMID 10198212, 10856717, 11353404]; SELENOI [PMID 10198212, 10856717, 11353404].
ATP8A1 catalyses a step that precedes the step catalysed by ATP10A [PMID 10198212, 10856717, 11353404]; PISD [PMID 9370338, 10198212, 10856717, 11353404, 15052331]; PLD2 [PMID 10198212, 10856717, 11182251, 11353404]; PTDSS1 [PMID 10198212, 10856717, 11353404]; PTDSS2 [PMID 10198212, 10856717, 11353404].
ATP8A1 controls transport of the chemical phosphatidyl-L-serine [PMID 10198212, 10856717, 11353404]; phosphatidylethanolamine [PMID 10198212, 10856717, 11353404].